MNXR179663: R_Bc16

Reaction: L-Isoleucine_biomass (MNXM527776) + a tRNAIle (MNXM90879) = L-Isoleucyl-tRNA(Ile) (MNXM741226)
Not balanced or not checked.
Compounds:
- L-Isoleucine_biomass (MNXM527776; seedM:cpd29807)
- a tRNAIle (MNXM90879; metacycM:ILE-tRNAs), C28H34N11O21P3*, charge -3, SMILES [*]OP(=O)([O-])OC[C@H]1O[C@@H](N2C=CC(N)=NC2=O)[C@H](O)[C@@H]1OP(=O)([O-])OC[C@H]1O[C@@H](N2C=CC(N)=NC2=O)[C@H](O)[C@@H]1OP(=O)([O-])OC[C@H]1O[C@@H](N2C=NC3=C(N)N=CN=C32)[C@H](O)[C@@H]1O
- L-Isoleucyl-tRNA(Ile) (MNXM741226; seedM:cpd12256)

The same reaction in each source database:
- ModelSEED rxn31123 (R_Bc16): L-Isoleucyl-tRNA(Ile) = tRNA(Ile) + L-Isoleucine_biomass
